Heme O biosynthesis in Francisella tularensis subsp. tularensis (strain FSC 198)

Class: Porphyrin-containing compound metabolism

Sub-pathway: heme O from protoheme
Step 1 of 1: Protoheme IX farnesyltransferase, gene cyoE (FTF0285), UniProt Q14JF9, EC 2.5.1.141
  heme b + (2E,6E)-farnesyl diphosphate + H2O = Fe(II)-heme o + diphosphate [RHEA:28070]
  Location: Cell inner membrane; Multi-pass membrane protein
  Evidence for the pathway: by sequence model
